EC 2.1.1.8: histamine N-methyltransferase (BRENDA) (part 1 of 2)
Reaction: S-adenosyl-L-methionine + histamine = S-adenosyl-L-homocysteine + Ntau-methylhistamine
Class: Transferases > Transferring one-carbon groups > Methyltransferases
Synonyms: histamine 1-methyltransferase, histamine methyltransferase, histamine N-methyltransferase, histamine-methylating enzyme, histamine-N-methyltransferase, HMT, HNMT, imidazole methyltransferase, imidazole N-methyltransferase, imidazolemethyltransferase, methyltransferase, histamine, Ntau-methyltransferase, S-adenosylmethionine-histamine N-methyltransferase
KEGG pathways: Histidine metabolism
MetaCyc pathways: histamine degradation

Brown, D.D.; Tomchick, R.; Axelrod, J. The distribution and properties of a histamine-methylating enzyme (1959), J. Biol. Chem., 234, 2948-2950.
Organisms: Cavia porcellus, Felis catus, Mus musculus, Oryctolagus cuniculus, Rattus norvegicus
Natural substrates and products: major pathway of histamine metabolism in mammals [Cavia porcellus, Mus musculus, Rattus norvegicus, Oryctolagus cuniculus, Felis catus]
Substrates and products: S-adenosyl-L-methionine + histamine -> S-adenosyl-L-homocysteine + Ntau-methylhistamine [Cavia porcellus, Mus musculus, Rattus norvegicus, Oryctolagus cuniculus, Felis catus]
Inhibitors (-): 2-Bromolysergic acid diethylamide [Cavia porcellus]; bromo-lysergic acid diethylamide (55% inhibition at 0.005 mM) [Cavia porcellus]; Bufotenine [Cavia porcellus]; chlorpromazine (60% inhibition at o.oo5 mM) [Cavia porcellus]; chlorpromazine [Felis catus, Mus musculus, Oryctolagus cuniculus, Rattus norvegicus]; Methylhistamine (40% inhibition at 0.1 mM) [Cavia porcellus]; Methylhistamine [Rattus norvegicus]; p-chloromercuribenzoate (90% inhibition at 0.01 mM) [Cavia porcellus]; p-chloromercuribenzoate [Rattus norvegicus]; serotonin (33% inhibition at 0.005 mM) [Cavia porcellus]; serotonin [Felis catus, Mus musculus, Oryctolagus cuniculus, Rattus norvegicus]; Tubocurare [Cavia porcellus]
KM: 0.035 mM for histamine [Cavia porcellus]; 0.38 mM for S-adenosyl-L-methionine [Cavia porcellus]
Specific activity: 25.4 µmol/min/mg [Cavia porcellus]
Localisation: soluble [Cavia porcellus, Mus musculus, Rattus norvegicus, Oryctolagus cuniculus, Felis catus]
Source tissue: abdomen (abdominal skin) [Cavia porcellus, Mus musculus, Rattus norvegicus, Oryctolagus cuniculus, Felis catus]; adrenal gland [Cavia porcellus, Oryctolagus cuniculus, Felis catus]; brain [Cavia porcellus, Mus musculus, Rattus norvegicus, Oryctolagus cuniculus, Felis catus]; heart [Cavia porcellus, Mus musculus, Rattus norvegicus, Oryctolagus cuniculus, Felis catus]; ileum [Cavia porcellus, Rattus norvegicus, Oryctolagus cuniculus, Felis catus]; kidney [Cavia porcellus, Mus musculus, Rattus norvegicus, Oryctolagus cuniculus, Felis catus]; liver [Cavia porcellus, Mus musculus, Oryctolagus cuniculus, Felis catus]; liver (not in rat) [Rattus norvegicus]; lung [Cavia porcellus, Mus musculus, Oryctolagus cuniculus, Felis catus]; lung (not in rat) [Rattus norvegicus]; pancreas [Felis catus]; sciatic nerve [Cavia porcellus, Oryctolagus cuniculus, Felis catus]; spleen [Cavia porcellus, Mus musculus, Oryctolagus cuniculus, Felis catus]; spleen (not in rat) [Rattus norvegicus]; stomach [Cavia porcellus, Mus musculus, Oryctolagus cuniculus, Felis catus]; thigh muscle [Cavia porcellus, Mus musculus, Rattus norvegicus, Oryctolagus cuniculus, Felis catus]; trachea [Cavia porcellus, Felis catus]
pH optimum: 7.2-7.4 [Cavia porcellus, Mus musculus]
Temperature optimum: 37 °C (assay at) [Cavia porcellus, Mus musculus, Rattus norvegicus, Oryctolagus cuniculus, Felis catus]

Axelrod, J. Histamine N-methyltransferase (pig liver) (1971), Methods Enzymol., 17, 766-769.
Organisms: Cavia porcellus, Sus scrofa
Substrates and products: S-adenosyl-L-methionine + histamine -> S-adenosyl-L-homocysteine + Ntau-methylhistamine (highly specific for histamine) [Cavia porcellus, Sus scrofa]
Inhibitors (-): 2-Bromolysergic acid diethylamide [Cavia porcellus]; chlorpromazine [Cavia porcellus, Sus scrofa]; Methylhistamine [Cavia porcellus, Sus scrofa]; p-chloromercuribenzoate [Cavia porcellus]; serotonin [Cavia porcellus, Sus scrofa]
KM: 0.035 mM for histamine [Cavia porcellus]; 0.38 mM for S-adenosyl-L-methionine [Cavia porcellus]
Specific activity: 10.4 µmol/min/mg [Sus scrofa]
Source tissue: liver [Cavia porcellus, Sus scrofa]; spleen [Cavia porcellus, Sus scrofa]
pH optimum: 7.2-7.4 [Cavia porcellus, Sus scrofa]
Temperature optimum: 37 °C (assay at) [Cavia porcellus, Sus scrofa]

Barth, H.; Lorenz, W.; Niemeyer, I. Inhibition and activation of histamine methyltransferase by methylated histamines (1973), Hoppe-Seyler's Z. Physiol. Chem., 354, 1021-1026.
Organisms: Sus scrofa
Substrates and products: S-adenosyl-L-methionine + histamine -> S-adenosyl-L-homocysteine + Ntau-methylhistamine
Activators (+): 5-Methylhistamine (0.001-0.5 mM, activation); N',N'-dimethylhistamine (0.001-0.5 mM, activation); Nalpha-methylhistamine (0.001-0.5 mM, activation)
Inhibitors (-): 1-Methylhistamine (strong); 2-Methylhistamine (strong); 3-Methylhistamine (strong); 5-Methylhistamine (weak); Nalpha-methylhistamine (weak)
Source tissue: mucosa (antrum mucosa)
pH optimum: 8.3 (N-methylhistamine)
pH range: 6.5-10.5 (about 50% of maximum activity at pH 6.5 and pH 10.5, N-methylhistamine)

Francis, D.M.; Thompson, M.F.; Greaves, M.W. The kinetic properties and reaction mechanism of histamine methyltransferase from human skin (1980), Biochem. J., 187, 819-828.
Organisms: Homo sapiens
Reaction and mechanism: S-adenosyl-L-methionine + histamine = S-adenosyl-L-homocysteine + Ntau-methylhistamine ordered sequential bi bi reaction mechanism with S-adenosylmethionine as the first substrate and histamine as the second substrate, 1-methylhistamine is the first product to leave and S-adenosylhomocysteine the second; S-adenosyl-L-methionine + histamine = S-adenosyl-L-homocysteine + Ntau-methylhistamine sequential reaction mechanism
Natural substrates and products: additional information; comment, then products: possible role in modulation of histamine mediated reactions in skin (not stated)
Substrates and products: possible role in modulation of histamine mediated reactions in skin; products: (not stated); S-adenosyl-L-methionine + histamine -> S-adenosyl-L-homocysteine + Ntau-methylhistamine
Inhibitors (-): 1-Methylhistamine; histamine 0.025-0.1 mM; not inhibitory: S-adenosyl-L-methionine; S-adenosylhomocysteine
Source tissue: skin
KM (mM): additional information; 0.0018 S-adenosyl-L-methionine; 0.0042 histamine

Bowsher, R.R.; Verburg, K.M.; Henry, D.P. Rat histamine N-methyltransferase. Quantification, tissue distribution, purification, and immunologic properties (1983), J. Biol. Chem., 258, 12215-12220.
Organisms: Rattus norvegicus
Natural substrates and products: major enzyme for histamine inactivation in mammalian tissues
Substrates and products: S-adenosyl-L-methionine + histamine -> S-adenosyl-L-homocysteine + Ntau-methylhistamine
Source tissue: brain; duodenum; ileum; jejunum; kidney; tissue distribution; pituitary gland (posterior); renal artery
Subunits: x * 33400, SDS-PAGE
Molecular weight: 33400 Da (x * 33400, SDS-PAGE)
pH optimum: 8-8.3
Temperature optimum: 37 °C (assay at)
Purification: renal enzyme

Harvima, R.J.; Kajander, E.O.; Harvima, I.T.; Fraki, J.E. Purification and partial characterization of rat kidney histamine-N-methyltransferase (1985), Biochim. Biophys. Acta, 841, 42-49.
Organisms: Rattus norvegicus
Substrates and products: S-adenosyl-L-methionine + histamine -> S-adenosyl-L-homocysteine + Ntau-methylhistamine
Activators (+): iodoacetamide (inhibition)
Inhibitors (-): histamine; iodoacetamide (complete inhibition at 0.01 mM); Methylhistamine; methylthioadenosine; p-hydroxymercuribenzoate (complete inhibition at 0.1 mM); S-adenosylhomocysteine
KM: 0.0061 mM for histamine; 0.0071 mM for S-adenosyl-L-methionine
Source tissue: kidney
Subunits: x * 35000, SDS-PAGE
Molecular weight: 35000 Da (x * 35000, SDS-PAGE); 36000 Da (gel filtration)
pH optimum: 9-9.4
pH range: 7.3-10.3 (about 50% of maximum activity at pH 7.3 and pH 10.3)
Temperature optimum: 37 °C (assay at)
Thermal stability: 37 °C (90 min, 1 mM dithiothreitol, stable, 40% loss of activity without addition of dithiothreitol)
Stability: dithiothreitol, 1 mM, stabilizes
Storage: -80°C, 10 mM potassium phosphate buffer, pH 7.4, 10% glycerol, 1 mM dithiothreitol, 8 months, 16% loss of activity
Purification: renal enzyme

Fukuda, H.; Yamatodani, A.; Imamura, I.; Maeyama, K.; Watanabe, T.; Wada, H. High-performance liquid chromatographic determination of histamine N-methyltransferase activity (1991), J. Chromatogr., 567, 459-464.
Organisms: Rattus norvegicus
Substrates and products: S-adenosyl-L-methionine + histamine -> S-adenosyl-L-homocysteine + Ntau-methylhistamine
Specific activity: HPLC assay method
Source tissue: kidney

Nishibori, M.; Oishi, R.; Itoh, Y.; Saeki, K. Purification and partial characterization of histamine N-methyltransferase from bovine brain (1991), Neurochem. Int., 19, 135-141.
Organisms: Bos taurus
Substrates and products: S-adenosyl-L-methionine + histamine -> S-adenosyl-L-homocysteine + Ntau-methylhistamine
Inhibitors (-): amodiaquine; Metoprine
Specific activity: 0.517 µmol/min/mg
Source tissue: brain
Subunits: x * 33200, SDS-PAGE
Molecular weight: 33200 Da (x * 33200, SDS-PAGE)

Scott, M.C.; Guerciolini, R.; Szumlanski, C.; Weinshilboum, R.M. Mouse kidney histamine N-methyltransferase: assay conditions, biochemical properties and strain variation (1991), Agents Actions, 32, 194-202.
Organisms: Homo sapiens, Mus musculus
Substrates and products: S-adenosyl-L-methionine + histamine -> S-adenosyl-L-homocysteine + Ntau-methylhistamine [Mus musculus, Homo sapiens]
Inhibitors (-): amodiaquine [Mus musculus]
KM: 0.0017 mM for S-adenosyl-L-methionine [Mus musculus]; 0.026 mM for histamine [Mus musculus]
Source tissue: erythrocyte [Homo sapiens]; kidney [Mus musculus, Homo sapiens]

Crooks, P.A.; Hassan, S.F.; Benghiat, E.; Hemrick-Luecke, S.K.; Fuller, R.W. 5'-Thioadenosine derivatives as potent and selective inhibitors of histamine N-methyltransferase (1989), Drug Metabol. Drug Interact., 7, 111-141.
Organisms: Cavia porcellus
Substrates and products: S-adenosyl-L-methionine + histamine -> S-adenosyl-L-homocysteine + Ntau-methylhistamine
Inhibitors (-): overview: adenosine analogs bearing a lipophilic side chain
Source tissue: brain; inhibitory activity of adenosine analogs

Rhim, H.; Choi, M.U. Purification and general characterization of rat brain histamine N-methyltransferase (1989), Hanguk Saenghwahakhoe Chi, 22, 455-461.
Organisms: Rattus norvegicus
Substrates and products: S-adenosyl-L-methionine + histamine -> S-adenosyl-L-homocysteine + Ntau-methylhistamine
Activators (+): iodoacetamide (activation); iodoacetic acid (activation); Succinic anhydride (activation)
Inhibitors (-): iodoacetamide (activation); N-ethylmaleimide; p-chloromercuribenzoate
KM: 0.012 mM for histamine; 0.04 mM for S-adenosyl-L-methionine
Specific activity: 0.004 µmol/min/mg

Gitomer, W.L.; Tipton, K.F. Purification and kinetic properties of ox brain histamine N-methyltransferase (1986), Biochem. J., 233, 669-676.
Organisms: Bos taurus
Reaction and mechanism: S-adenosyl-L-methionine + histamine = S-adenosyl-L-homocysteine + Ntau-methylhistamine (ordered steady state mechanism with S-adenosylmethionine being the first substrate to bind to the enzyme and N-methylhistamine being the first product to dissociate)
Substrates and products: S-adenosyl-L-methionine + histamine -> S-adenosyl-L-homocysteine + Ntau-methylhistamine (highly specific for histamine)
Inhibitors (-): histamine (not)
Source tissue: brain
Molecular weight: 34800 Da (gel filtration)

Fuhr, N.; Kownatzki, E. Inhibition of rat kidney histamine-N-methyltransferase by biogenic amines (1986), Pharmacology, 32, 114-120.
Organisms: Rattus norvegicus
Substrates and products: S-adenosyl-L-methionine + histamine -> S-adenosyl-L-homocysteine + Ntau-methylhistamine
Inhibitors (-): Biogenic amines; tryptamine (and the hydroxyl derivative); tyramine (and the hydroxyl derivative)
Source tissue: kidney

Barth, H.; Schunack, W.; Crombach, M.; Lorenz, W. Gastric histamine methyltransferase: different methylation rates for enantiomers of side-chain methylated histamine analogues using a highly purified enzyme preparation (1984), Agents Actions, 14, 346-350.
Organisms: Sus scrofa
Substrates and products: S-adenosyl-L-methionine + (R)-alpha-methylhistamine -> S-adenosyl-L-homocysteine + ?; S-adenosyl-L-methionine + (S)-alpha-methylhistamine -> S-adenosyl-L-homocysteine + ?; S-adenosyl-L-methionine + histamine -> S-adenosyl-L-homocysteine + Ntau-methylhistamine
Activators (+): alpha,Nalpha-Dimethylhistamine (activation)
Source tissue: mucosa (fundic mucosa)

Matuszewska, B.; Borchardt, R.T. Guinea pig brain histamine N-methyltransferase: purification and partial characterization (1983), J. Neurochem., 41, 113-118.
Organisms: Cavia porcellus
Substrates and products: S-adenosyl-L-methionine + histamine -> S-adenosyl-L-homocysteine + Ntau-methylhistamine
Inhibitors (-): S-adenosylhomocysteine
KM: 0.006 mM for S-adenosyl-L-methionine; 0.014 mM for histamine
Source tissue: brain
Subunits: monomer (1 * 29000, SDS-PAGE)
Molecular weight: 29000 Da (gel filtration, SDS-PAGE)
pH optimum: 7.5 (2 optima at pH 7.5 and pH 9.0, brain enzyme); 9 (2 optima: pH 7.5 and pH 9.0, brain enzyme)
Storage: -80°C, 3 months

Dent, C.; Nilam, F.; Smith, I.R. Sidechain-modified histamine analogues as substrates for histamine N-methyltransferase (1982), Biochem. Pharmacol., 31, 2297-2300.
Organisms: Cavia porcellus
Substrates and products: S-adenosyl-L-methionine + (+/-)beta-methylhistamine -> S-adenosyl-L-homocysteine + ?; S-adenosyl-L-methionine + (R)-alpha-methylhistamine -> S-adenosyl-L-homocysteine + ?; S-adenosyl-L-methionine + (S)-alpha-methylhistamine -> S-adenosyl-L-homocysteine + ?; S-adenosyl-L-methionine + histamine -> S-adenosyl-L-homocysteine + Ntau-methylhistamine; S-adenosyl-L-methionine + homohistamine -> S-adenosyl-L-homocysteine + ?
Inhibitors (-): SKF 91488

Beaven, M.A.; Roderick, N.B. Impromidine, a potent inhibitor of histamine methyltransferase (HMT) and diamine oxidase (DAO) (1980), Biochem. Pharmacol., 29, 2897-2900.
Organisms: Rattus norvegicus
Substrates and products: S-adenosyl-L-methionine + histamine -> S-adenosyl-L-homocysteine + Ntau-methylhistamine
Inhibitors (-): amodiaquine; d-Chlorpheniramine; Dimaprit; ethylamine; Impromidine (competitive, reversible); SKF 91488
Ki: 0.00005 mM for Amodiaquin; 0.0007 mM for d-Chlorpheniramine; 0.001 mM for SKF 91488; 0.008 mM for Dimaprit
Source tissue: kidney

Thithapandha, A.; Cohn, V.H. Brain histamine N-methyltransferase purification, mechanism of action, and inhibition by drugs (1978), Biochem. Pharmacol., 27, 263-271.
Organisms: Cavia porcellus
Reaction and mechanism: S-adenosyl-L-methionine + histamine = S-adenosyl-L-homocysteine + Ntau-methylhistamine (2 half-reactions in a ping pong mechanism with the intermediate formation of a methylated enzyme)
Substrates and products: S-adenosyl-L-methionine + histamine -> S-adenosyl-L-homocysteine + Ntau-methylhistamine (highly specific for histamine)
Inhibitors (-): Methylhistamine
KM: 0.043 mM for histamine
Source tissue: brain

Matuszewska, B.; Borchardt, R.T. Rat kidney histamine N-methyltransferase: purification and partial characterization (1985), Prep. Biochem., 15, 145-157.
Organisms: Rattus norvegicus
Substrates and products: S-adenosyl-L-methionine + histamine -> S-adenosyl-L-homocysteine + Ntau-methylhistamine
Inhibitors (-): S-adenosylhomocysteine
Source tissue: kidney
Subunits: monomer (1 * 31500, SDS-PAGE)
Molecular weight: 31500 Da (SDS-PAGE, gel filtration)
Storage: -80°C, 5 months

Borchardt, R.T.; Matuszewska, B. S-adenosylmethionine dependent transmethylation of histamine: Purification and partial characterization of guinea pig brain and rat kidney histamine N-methyltransferase (1985), Adv. Biosci., 51, 163-172.
Organisms: Cavia porcellus, Rattus norvegicus
Substrates and products: S-adenosyl-L-methionine + histamine -> S-adenosyl-L-homocysteine + Ntau-methylhistamine [Cavia porcellus, Rattus norvegicus]
Inhibitors (-): S-adenosylhomocysteine [Cavia porcellus, Rattus norvegicus]
Source tissue: brain [Cavia porcellus, Rattus norvegicus]; kidney [Cavia porcellus, Rattus norvegicus]
pH optimum: 7.5 (2 optima at pH 7.5 and pH 9.0, brain enzyme) [Cavia porcellus]; 8.5-9 (kidney enzyme) [Rattus norvegicus]; 9 [Cavia porcellus]; 9 (kidney) [Rattus norvegicus]
Storage: -80°C, 3 months [Cavia porcellus, Rattus norvegicus]

Horton, J.R.; Sawada, K.; Nishibori, M.; Zhang, X.; Cheng, X. Two polymorphic forms of human histamine methyltransferase. Structural, thermal, and kinetic comparisons (2001), Structure, 9, 837-849.
Organisms: Homo sapiens
Protein: HNMT (P50135) (two polymorphic forms of enzyme)
Subunits: two polymorphic forms, Thr105 corresponds to high activity, Ile105 corresponds to low activity phenotype

Takemura, M.; Imamura, I.; Mizuguchi, H.; Fukui, H.; Yamatodani, A. Tissue distribution of histamine N-methyltransferase-like immunoreactivity in rodents (1994), Life Sci., 54, 1059-1071.
Organisms: Cavia porcellus, Mus musculus, Rattus norvegicus
Source tissue: brain [Cavia porcellus, Mus musculus, Rattus norvegicus]; kidney [Cavia porcellus, Mus musculus, Rattus norvegicus]; liver [Cavia porcellus, Mus musculus]; lung [Cavia porcellus, Mus musculus]; spleen [Cavia porcellus, Mus musculus]; stomach [Cavia porcellus, Mus musculus]
Subunits: x * 32000, SDS-PAGE [Mus musculus]; x * 33000, SDS-PAGE [Cavia porcellus]
Molecular weight: 32000 Da (x * 32000, SDS-PAGE) [Mus musculus]; 33000 Da (x * 33000, SDS-PAGE) [Cavia porcellus]
Purification: recombinant protein [Cavia porcellus]

Yamauchi, K.; Sekizawa, K.; Suzuki, H.; Nakazawa, H.; Ohkawara, Y.; Katayose, D.; Ohtsu, H.; Tamura, G.; Shibahara, S.; et al. Structure and function of human histamine N-methyltransferase: critical enzyme in histamine metabolism in airway (1994), Am. J. Physiol., 267, L342-L349.
Organisms: Homo sapiens
Natural substrates and products: major enzyme for histamine inactivation in mammalian tissues
Inhibitors (-): SKF 91488
Source tissue: liver; trachea
Subunits: x * 33000, deduced from DNA sequence
Molecular weight: 33000 Da (x * 33000, deduced from DNA sequence)

Tahara, A.; Nishibori, M.; Ohtsuka, A.; Sawada, K.; Sakiyama, J.; Saeki, K. Immunohistochemical localization of histamine N-methyltransferase in guinea pig tissues (2000), J. Histochem. Cytochem., 48, 943-954.
Organisms: Cavia porcellus
Source tissue: duodenum; gall bladder (columnar epithelium); gastrointestinal tract; jejunum; tissue distribution; trachea

Preuss, C.V.; Wood, T.C.; Szumlanski, C.L.; Raftogianis, R.B.; Otterness, D.M.; Girard, B.; Scott, M.C.; Weinshilboum, R.M. Human histamine N-methyltransferase pharmacogenetics: common genetic polymorphisms that alter activity (1998), Mol. Pharmacol., 53, 708-717.
Organisms: Homo sapiens
Subunits: More two polymorphic forms, Thr105 corresponds to high activity, Ile105 corresponds to low activity phenotype
Organism: two polymorphic forms of enzyme

Donatelli, P.; Marchi, G.; Giuliani, L.; Gustafsson, L.L.; Pacifici, G.M. Stereoselective inhibition by chloroquine of histamine N-methyltransferase in the human liver and brain (1994), Eur. J. Clin. Pharmacol., 47, 345-349.
Organisms: Homo sapiens
Inhibitors (-): (R)-chloroquine (50% inhibition at 0.018 mM, liver enzyme, 50% inhibition at 0.0022 mM, brain enzyme); (S)-chloroquine (50% inhibition at 0.005 mM, liver enzyme, 50% inhibition at 0.007 mM, brain enzyme)
Source tissue: brain; liver

Pang, Y.P.; Zheng, X.E.; Weinshilboum, R.M. Theoretical 3D model of histamine N-methyltransferase: Insights into the effects of a genetic polymorphism on enzymatic activity and thermal stability (2001), Biochem. Biophys. Res. Commun., 287, 204-208.
Organisms: Homo sapiens
Protein: HNMT (P50135) (two polymorphic forms of enzyme)
Subunits: More theoretical 3D model of isoforms, Ile105 energetically destabilizes

Schwelberger, H.G.; Drasche, A. Structure and expression of porcine histamine N-methyltransferase (2002), Inflamm. Res., 51, S85-S86.
Organisms: Sus scrofa
Cloning: kidney, intestine

Oroszi, G.; Enoch, M.A.; Chun, J.; Virkkunen, M.; Goldman, D. Thr105Ile, a functional polymorphism of histamine N-methyltransferase, is associated with alcoholism in two independent populations (2005), Alcohol. Clin. Exp. Res., 29, 303-309.
Organisms: Homo sapiens
Variants: T105I (functional polymorphism, about 50% reduction of enzyme activity)
Application: medicine (T105I mutation is more abundant among alcoholics from Finnish Caucasion and Plains Indian American populations. Decreased histamine level in central nervous system may be a risk factor in alcoholism and associated with higher levels of trait anxiety)

Grassmann, S.; Apelt, J.; Sippl, W.; Ligneau, X.; Pertz, H.H.; Zhao, Y.H.; Arrang, J.M.; Ganellin, C.R.; Schwartz, J.C.; Schunack, W.; Stark, H. Imidazole derivatives as a novel class of hybrid compounds with inhibitory histamine N-methyltransferase potencies and histamine hH3 receptor affinities (2003), Bioorg. Med. Chem., 11, 2163-2174.
Organisms: Rattus norvegicus
Inhibitors (-): 8-(3-(1H-imidazol-4-yl)propoxy)-5-nitroquinoline (50% inhibition at 0.0117 mM, simultaneously a highly potent H3 receptor ligand); N-(2-(1H-imidazol-4-yl)ethyl)-1,2,3,4-tetrahydroacridin-9-amine (50% inhibition at 0.000086 mM, simultaneously a highly potent H3 receptor ligand); N-(2-(1H-imidazol-4-yl)ethyl)-N-methylquinolin-4-amine (50% inhibition at 0.000079 mM, simultaneously a highly potent H3 receptor ligand); N-(2-(1H-imidazol-4-yl)ethyl)quinolin-4-amine (50% inhibition at 0.000055 mM, simultaneously a highly potent H3 receptor ligand); N-(3-(1H-imidazol-4-yl)propyl)-1,2,3,4-tetrahydroacridin-9-amine (50% inhibition at 0.000035 mM, simultaneously a highly potent H3 receptor ligand); N-(3-(1H-imidazol-4-yl)propyl)-2-methylquinolin-4-amine (50% inhibition at 0.000054 mM, simultaneously a highly potent H3 receptor ligand); N-(3-(1H-imidazol-4-yl)propyl)-N-methylquinolin-4-amine (50% inhibition at 0.000035 mM, simultaneously a highly potent H3 receptor ligand); N-(3-(1H-imidazol-4-yl)propyl)quinolin-4-amine (50% inhibition at 0.000024 mM, simultaneously a highly potent H3 receptor ligand)
Source tissue: kidney
Names used: HMT

Huetz, G.N.; Schwelberger, H.G. Simultaneous purification of the histamine degrading enzymes diamine oxidase and histamine N-methyltransferase from the same tissue (2003), Inflamm. Res., 52, S65-S66.
Organisms: Sus scrofa
Substrates and products: S-adenosyl-L-methionine + histamine -> S-adenosyl-L-homocysteine + Ntau-methylhistamine
Specific activity: 4.47 µmol/min/mg (37°C)
Source tissue: kidney
Subunits: x * 32000, SDS-PAGE
Molecular weight: 32000 Da (x * 32000, SDS-PAGE)
Purification: simultaneous purification of enzyme and diamine oxidase
Names used: HNMT

Kuefner, M.A.; Schwelberger, H.G.; Weidenhiller, M.; Hahn, E.G.; Raithel, M. Both catabolic pathways of histamine via histamine-N-methyl-transferase and diamine oxidase are diminished in the colonic mucosa of patients with food allergy (2004), Inflamm. Res., 53, S31-S32.
Organisms: Homo sapiens
Application: medicine in patients with food allergy, median enzyme activity, as well as median diamone oxidase activity, are significantly decreased compared to controls. Histamine content is elevated
Organism: patients with food allergy

Taraschenko, O.D.; Barnes, W.G.; Herrick-Davis, K.; Yokoyama, Y.; Boyd, D.L.; Hough, L.B. Actions of tacrine and galanthamine on histamine-N-methyltransferase (2005), Methods Find. Exp. Clin. Pharmacol., 27, 161-165.
Organisms: Homo sapiens, Rattus norvegicus
Inhibitors (-): not inhibitory: galanthamine up to 0.001 mM [Homo sapiens, Rattus norvegicus]; tacrine (50% inhibition at 0.00046 mM for enzyme of embryonic kidney, at 0.0007 mM for recombinant brain enzyme) [Homo sapiens]; tacrine (50% inhibition at 0.00029 mM) [Rattus norvegicus]
Source tissue: brain (recombinant enzyme from brain) [Homo sapiens]; kidney [Rattus norvegicus]; kidney (embryonic cells) [Homo sapiens]

Apelt, J.; Grassmann, S.; Ligneau, X.; Pertz, H.H.; Ganellin, C.R.; Arrang, J.M.; Schwartz, J.C.; Schunack, W.; Stark, H. Search for histamine H3 receptor antagonists with combined inhibitory potency at Ntau-methyltransferase: ether derivatives (2005), Pharmazie, 60, 97-106.
Organisms: Rattus norvegicus
Inhibitors (-): (5'-amino-3,4,5,6-tetrahydro-2H-[1,2']bipyridinyl-4-yl)-[4-(3-piperidin-1-yl-propoxy)-phenyl]-methanone (50% inhibition at 0.0020 mM, simultaneously a highly potent H3 receptor ligand); (5'-nitro-3,4,5,6-tetrahydro-2H-[1,2']bipyridinyl-4-yl)-[4-(3-piperidin-1-yl-propoxy)-phenyl]-methanone (50% inhibition at 0.0015 mM, simultaneously a highly potent H3 receptor ligand); (5-nitro-pyridin-2-yl)-[4-(3-piperidin-1-yl-propoxy)-benzyl]-amine (50% inhibition at 0.0042 mM, simultaneously a highly potent H3 receptor ligand); (5-nitro-pyridin-2-yl)-{2-[4-(3-piperidin-1-yl-propoxy)-phenyl]-ethyl}-amine (50% inhibition at 0.0028 mM, simultaneously a highly potent H3 receptor ligand); (5-nitro-pyridin-2-yl)-{3-[4-(3-piperidin-1-yl-propoxy)-phenyl]-propyl}-amine (50% inhibition at 0.0017 mM, simultaneously a highly potent H3 receptor ligand); (5-nitro-pyridin-2-yl)-{4-[4-(3-piperidin-1-yl-propoxy)-phenyl]-butyl}-amine (50% inhibition at 0.0017 mM, simultaneously a highly potent H3 receptor ligand); 1-(3-(4-(3,4-dihydro-2H-pyrrol-5-yl)phenoxy)propyl)piperidine (50% inhibition at 0.0090 mM, simultaneously a highly potent H3 receptor ligand); 2-(3-piperidin-1-ylpropoxy)-1,3-benzothiazole quinoline (50% inhibition at 0.021 mM, simultaneously a highly potent H3 receptor ligand); 5-nitro-2-(3-piperidin-1-ylpropoxy)pyridine (50% inhibition at 0.034 mM, simultaneously a highly potent H3 receptor ligand); 5-nitro-N-(4-(3-piperidin-1-ylpropoxy)phenyl)pyridin-2-amine (50% inhibition at 0.0038 mM, simultaneously a highly potent H3 receptor ligand); 6-(3-piperidin-1-ylpropoxy)pyridin-3-amine (50% inhibition at 0.053 mM, simultaneously a potent H3 receptor ligand); 6-piperidin-1-yl-1-[4-(3-piperidin-1-yl-propoxy)-phenyl]-hexan-1-one (50% inhibition at 0.0089 mM, simultaneously a highly potent H3 receptor ligand); 7-chloro-4-(3-piperidin-1-ylpropoxy)quinoline (50% inhibition at 0.0026 mM, simultaneously a potent H3 receptor ligand); N2-[2-[4-(3-piperidin-1-yl-propoxy)-phenyl]-ethyl]-pyridine-2,5-diamine (50% inhibition at 0.00031 mM, simultaneously a highly potent H3 receptor ligand); N2-[3-[4-(3-piperidin-1-yl-propoxy)-phenyl]-propyl]-pyridine-2,5-diamine (50% inhibition at 0.0013 mM, simultaneously a highly potent H3 receptor ligand); N2-[4-[4-(3-piperidin-1-yl-propoxy)-phenyl]-butyl]-pyridine-2,5-diamine (50% inhibition at 0.00034 mM, simultaneously a highly potent H3 receptor ligand); [4-(3-piperidin-1-yl-propoxy)-phenyl]-(1-quinolin-4-yl-piperidin-4-yl)-methanone (50% inhibition at 0.00031 mM, simultaneously a highly potent H3 receptor ligand)
Source tissue: kidney
Names used: Ntau-methyltransferase

Feurle, J.; Rajtar, S.; Irman-Florjanc, T.; Schwelberger, H.G. Molecular cloning of guinea-pig diamine oxidase and histamine N-methyltransferase (2006), Inflamm. Res., 55, S59-S60.
Organisms: Cavia porcellus
Source tissue: intestine; kidney; liver
Cloning: by molecular cloning
Application: analysis (guinea-pig HNMT has 292 amino acid residues, its sequences are more similar to the human and pig sequences than to the mouse and rat sequences, respectively)
Names used: HNMT

Horton, J.R.; Sawada, K.; Nishibori, M.; Cheng, X. Structural basis for inhibition of histamine N-methyltransferase by diverse drugs (2005), J. Mol. Biol., 353, 334-344.
Organisms: Homo sapiens
Protein: HNMT (P50135)
Substrates and products: S-adenosyl-L-methionine + histamine -> S-adenosyl-L-homocysteine + Ntau-methylhistamine
Inhibitors (-): amodiaquine (potent HNMT inhibitor, occupies the histamine-binding site, thus blocks access to the enzymes active site); diphenhydramine (potent HNMT inhibitor, occupies the histamine-binding site, thus blocks access to the enzymes active site); Metoprine (potent HNMT inhibitor, occupies the histamine-binding site, thus blocks access to the enzymes active site); near the N-terminus of HNMT, several aromatic residues (Phe9, Tyr15, and Phe19) adopt different rotamer conformations or become disordered in the enzyme-inhibitor complexes, accommodating the diverse, rigid hydrophobic groups of the inhibitors, maximized shape complementarity between the protein aromatic side-chains and aromatic rings of the inhibitors are responsible for the tight binding of the different inhibitors; tacrine (potent HNMT inhibitor, occupies the histamine-binding site, thus blocks access to the enzymes active site)
Ki: 0.0000186 mM for amodiaquine; 0.0000382 mM for tacrine; 0.000091 mM for Metoprine
Crystal structure: by hanging-drop method, HNMT bound to four different inhibitors at resolution limits of 1.9 A (diphenhydramine), 2.3 A (amodiaquine), 2.48 A (metoprine), and 2.97 A (tacrine) and in complex with S-adenosyl-L-homocysteine
Names used: HNMT

Aschenbach, J.R.; Schwelberger, H.G.; Ahrens, F.; Fuerll, B.; Gaebel, G. Histamine inactivation in the colon of pigs in relationship to abundance of catabolic enzymes (2006), Scand. J. Gastroenterol., 41, 712-719.
Organisms: Sus scrofa
Substrates and products: S-adenosyl-L-methionine + histamine -> S-adenosyl-L-homocysteine + Ntau-methylhistamine (given a negative correlation between diamine oxidase and HMT activities, the fraction of catabolized histamine decreases with increasing HMT activity)
Source tissue: colon (HMT activity comparable to activity in the jejunum); epithelium; jejunum (HMT activity comparable to activity in the colon)
Application: degradation (higher HMT activity seems to be linked to reduced histamine catabolism, percentage of catabolized histamine is not correlated to individual mannitol fluxes and appears to be independent of paracellular permeability)
Names used: HMT

Rutherford, K.; Parson, W.W.; Daggett, V. The histamine N-methyltransferase T105I polymorphism affects active site structure and dynamics (2008), Biochemistry, 47, 893-901.
Organisms: Homo sapiens
Protein: HNMT (P50135)
Variants: T105I (common threonine-isoleucine polymorphism at residue 105, showing decreased activity and lower protein levels than the 105T protein. Molecular dynamic simulations at 37°C indicate that replacing Thr with the larger Ile residue leads to greater burial of residue 105 and heightened intramolecular interactions between residue 105 and residues within helix R3 and strand a3. This altered, tighter packing is translated to the active site, resulting in the reorientation of several cosubstrate-binding residues)
Names used: histamine N-methyltransferase; HNMT

Cao, H.; Mei, Q.; Zhang, L.; Xu, J. C314T polymorphism in histamine N-methyltransferase gene and susceptibility to duodenal ulcer in Chinese population. (2008), Clin. Chim. Acta, 391, 130.
Organisms: Homo sapiens
Variants: C314T (PCR reaction-restriction fragment length polymorphism assay is used to identify the polymorphism of the point mutation C314T of HNMT gene of 498 Chinese patients with duodenal ulcer and 151 healthy individuals. In normal controls, the allele frequency of HNMT T314 is 3.3%, which is significantly lower than American Caucasians. The HNMT T314 allele is detected in 3.5% of the duodenal ulcer patients. In cases and controls, the frequency of C/C genotypes are 93.0% and 93.4%, respectively. The HNMT T/T genotype is not found in this population. No significant differences is seen in both genotype frequencies and allele frequencies between duodenal ulcer groups and controls)
Application: medicine (the HNMT T314 allele frequency is lower in Chinese population than in American Caucasians. No association can be found in the involvement of HNMT C314T polymorphism in the susceptibility to duodenal ulcer)
Names used: histamine N-methyltransferase; HNMT